MNXR120260: aureobasidin A synthetase

Reaction: L-proline + an R-2-hydroxy-3-methylpentanoate-methylvaline-phenylalanine-methylphenylalanyl-[acp] + ATP = diphosphate + an R-2-hydroxy-3-methylpentanoate-methylvaline-phenylalanine-methylphenylalanine-prolyl-[acp] + H(+) + AMP
Mass and charge balanced.
Compounds:
- L-proline (MNXM114; chebi:60039), C5H9NO2, charge 0, SMILES O=C([O-])[C@@H]1CCC[NH2+]1
- an R-2-hydroxy-3-methylpentanoate-methylvaline-phenylalanine-methylphenylalanyl-[acp] (MNXM148184; metacycM:CPD-17919), C45H66N6O13PS*2, charge -1, SMILES [*]N[C@@H](COP(=O)([O-])OCC(C)(C)[C@@H](O)C(=O)NCCC(=O)NCCSC(=O)[C@H](CC1=CC=CC=C1)N(C)C(=O)[C@H](CC1=CC=CC=C1)NC(=O)[C@H](C(C)C)N(C)C(=O)[C@H](O)C(C)CC)C([*])=O
- ATP (MNXM3; chebi:30616), C10H12N5O13P3, charge -4, SMILES NC1=NC=NC2=C1N=CN2[C@@H]1O[C@H](COP(=O)([O-])OP(=O)([O-])OP(=O)([O-])[O-])[C@@H](O)[C@H]1O
- diphosphate (MNXM11; chebi:33019), HO7P2, charge -3, SMILES [H]OP(=O)([O-])OP(=O)([O-])[O-]
- an R-2-hydroxy-3-methylpentanoate-methylvaline-phenylalanine-methylphenylalanine-prolyl-[acp] (MNXM148185; metacycM:CPD-17920), C50H73N7O14PS*2, charge -1, SMILES [*]N[C@@H](COP(=O)([O-])OCC(C)(C)[C@@H](O)C(=O)NCCC(=O)NCCSC(=O)[C@@H]1CCCN1C(=O)[C@H](CC1=CC=CC=C1)N(C)C(=O)[C@H](CC1=CC=CC=C1)NC(=O)[C@H](C(C)C)N(C)C(=O)C(O)[C@@H](C)CC)C([*])=O
- H(+) (MNXM1; mnx:PROTON), H, charge 1, SMILES [H+]
- AMP (MNXM728294; chebi:456215), C10H12N5O7P, charge -2, SMILES NC1=NC=NC2=C1N=CN2[C@@H]1O[C@H](COP(=O)([O-])[O-])[C@@H](O)[C@H]1O
EC numbers: 6.3.2

The same reaction in each source database:
- MetaCyc RXN-16641 (aureobasidin A synthetase): an R-2-hydroxy-3-methylpentanoate-methylvaline-phenylalanine-methylphenylalanyl-[acp] + ATP + L-proline => an R-2-hydroxy-3-methylpentanoate-methylvaline-phenylalanine-methylphenylalanine-prolyl-[acp] + AMP + diphosphate + H+
- ModelSEED rxn42121 (aureobasidin A synthetase): ATP + L-Proline + CPD-17919 = PPi + AMP + 2 H+ + CPD-17920
